Reaction: diphosphate (MNXM11) + alpha-Chamigrene (MNXM22487) = (2E,6E)-farnesyl diphosphate (MNXM1363833)
Mass and charge balanced.
Compounds:
- diphosphate (MNXM11; chebi:33019), HO7P2, charge -3, SMILES [H]OP(=O)([O-])OP(=O)([O-])[O-]
- alpha-Chamigrene (MNXM22487; chebi:10220), C15H24, charge 0, SMILES CC1=CC[C@@]2(CC1)C(C)=CCCC2(C)C
- (2E,6E)-farnesyl diphosphate (MNXM1363833; chebi:175763), C15H25O7P2, charge -3, SMILES CC(C)=CCC/C(C)=C/CC/C(C)=C/COP(=O)([O-])OP(=O)([O-])[O-]

The same reaction in each source database:
- MetaCyc: (2E,6E)-farnesyl diphosphate => alpha-chamigrene + diphosphate
- ModelSEED: Farnesyldiphosphate = PPi + H+ + alpha-Chamigrene

Names: RXN-8428.c
EC numbers: 4.2.3; 4.2.3.-
Source identifiers: MetaCyc RXN-8428, ModelSEED rxn24917
MetaNetX MNXR122323
